(2S,4S)-2-methyl-2,4-dihydroxydihydrofuran-3-one (cpd22812) in ModelSEED biochemistry

formula C5H8O4, charge 0, mass 132.0; SMILES C[C@]1(O)OC[C@H](O)C1=O; InChIKey CCVJVKWZZMMBHB-UCORVYFPSA-N

Synonyms: (S)-DHMF; Pro-AI-2 (vibrio)

MetaCyc CPD-10775

Formed in:
- 4-5-dihydroxy-2-3-pentanedione => (2S,4S)-2-methyl-2,4-dihydroxydihydrofuran-3-one (rxn20807)
- (2S,4S)-2-methyl-2,3,3,4-tetrahydroxytetrahydrofuran => H2O + (2S,4S)-2-methyl-2,4-dihydroxydihydrofuran-3-one (rxn20809)